A biochemical reaction

## Equation
Estradiol-17beta + UDP-glucuronate <=> Estradiol-17beta 3-glucuronide + UDP

## Compounds
* UDP (C00015, C9H14N2O12P2)
* UDP-glucuronate (C00167, C15H22N2O18P2)
* Estradiol-17beta (C00951, C18H24O2)
* Estradiol-17beta 3-glucuronide (C05503, C24H32O8)

## Substrate-product pairs
* UDP / UDP-glucuronate (RC00005)
* Estradiol-17beta / Estradiol-17beta 3-glucuronide (RC00171)

## Pathways
* Steroid hormone biosynthesis (map00140)

Name of this reaction: UDPglucuronate beta-D-glucuronosyltransferase(acceptor-unspecific)
KEGG reaction R03091

## Enzymes
* glucuronosyltransferase (EC 2.4.1.17)

## Orthologs
* glucuronosyltransferase (UGT, K00699): human UGT2B11, UGT2A1, UGT2B28, UGT1A10, UGT1A8, UGT1A7, UGT1A6, UGT1A5, UGT1A9, UGT1A4, UGT1A1, UGT1A3, UGT2A2, UGT2B4, UGT2B7, UGT2B10, UGT2B15, UGT2B17, UGT2A3
